One subsystem of iNJ661, a genome-scale metabolic model of Mycobacterium tuberculosis H37Rv: 18 reactions and 21 genes.

1. O-succinylbenzoate-CoA synthase, EC 4.2.1.113
   2-Succinyl-6-hydroxy-2,4-cyclohexadiene-1-carboxylate => H2O + O-Succinylbenzoate  (cytosol)
   Genes: menC [Rv0553]
   Rhea 10196, 10199; KEGG R04031; MetaNetX MNXR108605

2. O-succinylbenzoate-CoA ligase, EC 6.2.1.26
   ATP + CoA + O-Succinylbenzoate => AMP + Diphosphate + O-Succinylbenzoyl-CoA  (cytosol)
   Genes: menE [Rv0542c]
   Rhea 17012, 17011; KEGG R04030; MetaNetX MNXR104612

3. Naphthoate synthase, EC 4.1.3.36
   O-Succinylbenzoyl-CoA => CoA + 1,4-Dihydroxy-2-naphthoate  (cytosol)
   Genes: menB [Rv0548c]
   Rhea 15526, 15528; KEGG R04150; MetaNetX MNXR102012

4. MNDNS2
   1,4-Dihydroxy-2-naphthoate + 3 H+ + 2 NADH => 2 H2O + Menadione + 2 NAD+  (cytosol)
   MetaNetX MNXR101674

5. PHTHCLS
   H+ + Menadione + NADPH + O2 => H2O + NADP+ + Phthiocol (oxidized)  (cytosol)
   MetaNetX MNXR102644

6. PHTHCLR2
   NADP+ + Phthiocol (reduced) <=> H+ + NADPH + Phthiocol (oxidized)  (cytosol)
   MetaNetX MNXR102643

7. PHTHCLR1
   NAD+ + Phthiocol (reduced) <=> H+ + NADH + Phthiocol (oxidized)  (cytosol)
   MetaNetX MNXR102642

8. MNDNS1
   1,4-Dihydroxy-2-naphthoate + 3 H+ + 2 NADPH => 2 H2O + Menadione + 2 NADP+  (cytosol)
   MetaNetX MNXR101673

9. DHNAOT2
   1,4-Dihydroxy-2-naphthoate + All-trans-Octaprenyl diphosphate => 2-Demethylmenaquinone 6 + CO2 + H+ + Diphosphate  (cytosol)
   Genes: menA [Rv0534c]
   MetaNetX MNXR97407

10. AMMQT6
   2-Demethylmenaquinone 6 + S-Adenosyl-L-methionine => S-Adenosyl-L-homocysteine + H+ + Menaquinone 6  (cytosol)
   MetaNetX MNXR95820

11. 1,4-dihydroxy-2-naphthoate octaprenyltransferase
   1,4-Dihydroxy-2-naphthoate + All-trans-Octaprenyl diphosphate => 2-Demethylmenaquinone 8 + CO2 + H+ + Diphosphate  (cytosol)
   Genes: menA [Rv0534c]
   MetaNetX MNXR97406

12. NADH dehydrogenase (demethylmenaquinone-8 & 0 protons)
   2-Demethylmenaquinone 8 + H+ + NADH => 2-Demethylmenaquinol 8 + NAD+  (cytosol)
   Genes: nuoN [Rv3158] and nuoE [Rv3149] and nuoA [Rv3145] and nuoL [Rv3156] and nuoJ [Rv3154] and nuoH [Rv3152] and nuoI [Rv3153] and nuoF [Rv3150] and Rv0082 and nuoD [Rv3148] and nuoB [Rv3146] and nuoM [Rv3157] and nuoC [Rv3147] and nuoK [Rv3155]
   Rhea 30509, 30510; MetaNetX MNXR101876

13. S-adenosylmethione:2-demethylmenaquinone methyltransferase
   2-Demethylmenaquinone 8 + S-Adenosyl-L-methionine => S-Adenosyl-L-homocysteine + H+ + Menaquinone 8  (cytosol)
   MetaNetX MNXR95823

14. NADH dehydrogenase (menaquinone-8 & 0 protons)
   H+ + Menaquinone 8 + NADH => Menaquinol 8 + NAD+  (cytosol)
   Genes: nuoN [Rv3158] and nuoE [Rv3149] and nuoA [Rv3145] and nuoL [Rv3156] and nuoJ [Rv3154] and nuoH [Rv3152] and nuoI [Rv3153] and nuoF [Rv3150] and Rv0082 and nuoD [Rv3148] and nuoB [Rv3146] and nuoM [Rv3157] and nuoC [Rv3147] and nuoK [Rv3155]
   Rhea 29243, 29246; MetaNetX MNXR101863

15. S-adenosylmethione:2-demthylmenaquinone methyltransferase (menaquinone 8)
   2-Demethylmenaquinone 8 + S-Adenosyl-L-methionine + H+ => S-Adenosyl-L-homocysteine + Menaquinol 8  (cytosol)
   Genes: menH [Rv0558]
   MetaNetX MNXR95822

16. PHTO
   2 O2 + Phthiocol (reduced) => 2 H+ + 2 Superoxide anion + Phthiocol (oxidized)  (cytosol)
   MetaNetX MNXR102649

17. 2-oxoglutarate decarboxylase, EC 4.1.1.71
   2-Oxoglutarate + H+ + Thiamine diphosphate => CO2 + Succinate semialdehyde-thiamin diphosphate anion  (cytosol)
   Genes: menD [Rv0555]
   MetaNetX MNXR102244

18. Isochorismate synthase, EC 5.4.4.2
   Chorismate => Isochorismate  (cytosol)
   Genes: entC [Rv3215]
   Rhea 18986, 18985; KEGG R01717; MetaNetX MNXR100784

Genes: menC, menE, menD, entC, menB, nuoN, nuoE, nuoA, nuoL, nuoJ, nuoH, nuoI, nuoF, Rv0082, nuoD, nuoB, nuoM, nuoC, nuoK, menA, menH

Subsystem: Ubiquinone Metabolism